germacrone
Mus musculus, Comparative Toxicogenomics Database, MeSH C048393

Germacrone results in increased activity of protein:
- Nr1i2, Nr1i3 (PMID 23850985)
